Thiamine diphosphate biosynthesis in Tolumonas auensis (strain DSM 9187 / NBRC 110442 / TA 4)

Class: Cofactor biosynthesis

Member: tRNA sulfurtransferase, gene thiI (Tola_2502), UniProt C4LAC1, EC 2.8.1.4
  [ThiI sulfur-carrier protein]-S-sulfanyl-L-cysteine + a uridine in tRNA + 2 reduced [2Fe-2S]-[ferredoxin] + ATP + H(+) = [ThiI sulfur-carrier protein]-L-cysteine + a 4-thiouridine in tRNA + 2 oxidized [2Fe-2S]-[ferredoxin] + AMP + diphosphate [RHEA:24176]
  [ThiS sulfur-carrier protein]-C-terminal Gly-Gly-AMP + S-sulfanyl-L-cysteinyl-[cysteine desulfurase] + AH2 = [ThiS sulfur-carrier protein]-C-terminal-Gly-aminoethanethioate + L-cysteinyl-[cysteine desulfurase] + A + AMP + 2 H(+) [RHEA:43340]
  Location: Cytoplasm
  Function: Catalyzes the ATP-dependent transfer of a sulfur to tRNA to produce 4-thiouridine in position 8 of tRNAs, which functions as a near-UV photosensor. Also catalyzes the transfer of sulfur to the sulfur carrier protein ThiS, forming ThiS-thiocarboxylate. This is a step in the synthesis of thiazole, in the thiamine biosynthesis pathway. The sulfur is donated as persulfide by IscS.
  Evidence for the pathway: by sequence model

Sub-pathway: 4-methyl-5-(2-phosphoethyl)-thiazole from 5-(2-hydroxyethyl)-4-methylthiazole
Step 1 of 1: Hydroxyethylthiazole kinase, gene thiM (Tola_0219), UniProt C4L8H9, EC 2.7.1.50
  5-(2-hydroxyethyl)-4-methylthiazole + ATP = 4-methyl-5-(2-phosphooxyethyl)-thiazole + ADP + H(+) [RHEA:24212]
  Cofactors: Mg(2+)
  Function: Catalyzes the phosphorylation of the hydroxyl group of 4-methyl-5-beta-hydroxyethylthiazole (THZ).
  Evidence for the pathway: by sequence model
